aqp8a.2 (ZFIN:ZDB-GENE-070112-1802)
GO-CAM causal activity model. Organism: Danio rerio.

Annotated activities:
- aqp8a.2 has urea transmembrane transporter activity [direct assay: PMID 20149227]
- aqp8a.2 has water transmembrane transporter activity [direct assay: PMID 20149227]